ARK1
Saccharomyces cerevisiae S288C, Gene Ontology annotations (SGD)

Regulator gene: S000004965, serine/threonine protein kinase ARK1

Targets (2):
- SLA1 (S000000103), cytoskeletal protein-binding protein SLA1: target of protein serine/threonine kinase activity, direct assay, PMID 17978096
- PAN1 (S000001445), actin cytoskeleton-regulatory complex protein PAN1: target of protein serine/threonine kinase activity, direct assay, PMID 17978096
